Organism: Homo sapiens

Receptors in cell-cell communication lists:
1. ADORA1 (Adenosine receptor A1): listed by CellChatDB v2; Adenosine signalling; non-protein signaling; PMID 32514148
2. ADORA2A (Adenosine receptor A2a): listed by CellChatDB v2; Adenosine signalling; non-protein signaling; PMID 32514148
3. ADORA2B (Adenosine receptor A2b): listed by CellChatDB v2; Adenosine signalling; non-protein signaling; PMID 32514148
4. ADORA3 (Adenosine receptor A3): listed by CellChatDB v2; Adenosine signalling; non-protein signaling; PMID 32514148

Ligand: SLC29A1+NT5E